SLC39A3 (solute carrier family 39 (zinc transporter), member 3)
Signalling relations curated in SPIKE. Organism: Homo sapiens.

Upstream: MYC activates (+) SLC39A3 by transcription regulation. MYC putative target genes [Zeller 2006, PMID 17093053]